Type: protein
Organism: Homo sapiens

Targets:
[this protein] down-regulates the activity of HEXIM1 by binding. PMID 30824372
[this protein] down-regulates the activity of P-TEFb (complex) by binding. PMID 30824372

Regulator: LARP7
Identifier: Q4G0J3
Protein name: La-related protein 7